Reaction: NADH (MNXM10) + Phellandral (MNXM74856) = (4S)-perillyl alcohol (MNXM731537) + NAD(+) (MNXM8)
Not balanced or not checked.
Compounds:
- NADH (MNXM10; chebi:57945), C21H27N7O14P2, charge -2, SMILES NC(=O)C1=CN([C@@H]2O[C@H](COP(=O)([O-])OP(=O)([O-])OC[C@H]3O[C@@H](N4C=NC5=C4N=CN=C5N)[C@H](O)[C@@H]3O)[C@@H](O)[C@H]2O)C=CC1
- Phellandral (MNXM74856; chebi:167401), C10H16O, charge 0, SMILES CC(C)C1CC=C(C=O)CC1
- (4S)-perillyl alcohol (MNXM731537; chebi:10782), C10H16O, charge 0, SMILES C=C(C)[C@@H]1CC=C(CO)CC1
- NAD(+) (MNXM8; chebi:57540), C21H26N7O14P2, charge -1, SMILES NC(=O)C1=CC=C[N+]([C@@H]2O[C@H](COP(=O)([O-])OP(=O)([O-])OC[C@H]3O[C@@H](N4C=NC5=C4N=CN=C5N)[C@H](O)[C@@H]3O)[C@@H](O)[C@H]2O)=C1

The same reaction in each source database:
- ModelSEED: NAD + H+ + Perillyl alcohol = NADH + 4-isopropylcyclohexenecarbaldehyde

Names: alcohol dehydrogenase [NAD(P)+]; ALCOHOL-DEHYDROGENASE-NADP+-RXN.c.metaexp.CPD-12467_CPD-261_NAD_NADH; alcohol dehydrogenase [NAD(P)]; alcohol:NAD(P)+ oxidoreductase; aldehyde reductase (NADPH/NADH); retinal reductase; alcohol dehydrogenase [NAD(P)(+)]
EC numbers: 1.1.1.71 (alcohol dehydrogenase [NAD(P)(+)])
Source identifiers: ModelSEED rxn35883
MetaNetX MNXR181219
